Pathway figure: Microbiome‐endometrial cancer interactions
Paper: The role of the microbiome in endometrial carcinoma: Pathogenesis, biomarkers, and therapeutic prospects. Wafa Abdalla, et al. J Obstet Gynaecol Res. 2025 Sep 08;51(9). PMC12417558, F4
Candidate Homo sapiens genes, from OCR of the figure and alias matching: TLR5, PRSS33, XBP1, MTOR

Caption: Microbiome‐endometrial cancer interactions. The underlying mechanisms of the microbiome's involvement in endometrial cancer. (a) Metabolites from specific microbiomes, such as Ruminococcus sp. and Bacteroides caccae, are elevated in the bloodstream of patients with endometrial cancer. In contrast, fatty acids like C16:1 and C20:2, along with the gut‐derived metabolite 4‐hydroxyindole, are lower in individuals with endometriosis. (b) The estrobolome consists of bacteria that produce the enzyme β‐glucuronidase, which activates endogenous estrogen, leading to hyperplasia and potential cancer. (c) Immune‐axis Micrococcus, found in endometrial cancer patients, is associated with increased interleukin (IL)‐6 and IL‐8 levels through ERK‐NFκB signaling, promoting endometrial tissue growth. Other bacteria like Nitriliruptor, Blautia, and Elizabethkingia are linked to higher memory B cell levels. Meanwhile, low‐risk endometrial cancer patients show a predominance of Nitrobacter, Flectobacillus, Limnohabitans, and Cyclobacterium, correlating with increased activated B cells, CD8+ T cells, and various immune cells. (d) Genetically, dysbiotic microbiota are associated with mutations in IL‐5, IL‐8, and MyD88, which affect immune cell infiltration into tumors. Pelomonas and Prevotella are linked to changes in PRSS33 and XBP1 in patients with endometrial cancer. (e) Obesity plays a critical role, with about 90% of type I endometrial cancer cases occurring in women with obesity. Hyperestrogenemia leads to endometrial hyperplasia via the phosphatidylinositol 3‐kinase (PI3K)/protein kinase AKT (PI3K/AKT)/mTOR pathway. Dysbiotic microbiota, especially Ruminococcus, negatively affect high‐density lipoprotein (HDL) levels and positively impact triglyceride levels, illustrating the microbiome's contribution to endometrial cancer and its therapeutic implications. Created with BioRender.com
